Level of organisation: Cellular
Cell type: eukaryotic cell
Component: process mutation (D009154), object cellular tumor antigen p53 (PR:000003035), action increased
Upstream events: Increased, Insufficient repair or mis-repair of pro-mutagenic DNA adducts
Downstream events: Tumorigenesis, Hepatocellular carcinoma; Clonal Expansion/Cell Proliferation, to form Altered Hepatic Foci (AHF)

Name: Increased, Induced Mutations in Critical Genes
Key event 376, AOP-Wiki

Part of:
- AFB1: Mutagenic Mode-of-Action leading to Hepatocellular Carcinoma (HCC) (AOP 46, as key event)

How it works:
Following the formation of DNA adducts, which are either mis-repaired or not repaired, the sequence of base pairs in the DNA is changed due to insertion of an incorrect base opposite the DNA adduct during DNA replication, so that a G is permanently replaced by a T. This type of mutation is observed in the mutants seen in surrogate gene mutation assays using AFB1 exposureA high frequency of codon 249 p53 mutations occurs in human tumors in high AFB1 exposure regions.Hence, codon 249 of the p53 gene contains a base pair susceptible to insufficient or misrepair of DNA adducts.
Puisieux et al. (1991) provide evidence that the AFB1 epoxide adduct binds preferentially to codon 249 of the p53 gene. Using a plasmid with containing full-length human p53 DNA, adduct formation was observed in exons 5, 6, 7 and 8 (a total of 1086 bases) and 20% of the bases were targeted by AFB1 with a preference for guanine residues. Binding of AFB1 to p53 sequences was restricted to fewer residues and was more specific for guanine than was the binding of B[a]P (Puisieux et al.,1991). Binding of AFB1 in the region around codon 249 of p53 AFB1 was reported to be “stronger” than that of B[a]P. The last nucleotide of codon 249 is a guanine and was targeted by AFB1 but not by B[a]P. This guanine residue is the mutational hotspot in human liver cancers from patients in high AFB1 exposure regions.
While mutations at codon 249 of the p53 gene have been observed in association with HCC in humans, the question remains whether this mutation occurs as a direct result of adduct formation at this site or by some different mechanism..In human HepG2 hepatocytes exposed to microsomally activated AFB1, a dose-dependent increase in G:C to T:A transversions were observed at 10 additional locations using ligation-mediated PCR, and at 4 additional locations using terminal-transferred dependent PCR.(Denissenko et al.,1998). These authors suggest that codon 249 may not present a key adduct site. However, other more recently published data identified codon 249 of the P53 gene as an unusually mutagenic adduct conformation based on the local DNA sequence and concluded that a higher mutation rate may occur there rather than at other locations because of increased DNA polymerase bypass (Pussieux et al., 1991; Lin et al., 2014a,b).
Induced Mutation in Critical Genes
The AFB1-induced pro-mutagenic DNA adduct is either not repaired or is mis-repaired resulting in a mutation in one or more critical genes. In bacteria and mammalian cells (both in vitro and in vivo) the primary mutation associated with AFB1 is a guanine to thymine transversion (Foster et al., 1983; Dycaico et al., 1996). A G:T transversion is expected for the pro-mutagenic DNA adduct AFB1-FAPy.
A specific critical mutation in codon 249 of the p53 gene has been identified in human hepatocellular carcinoma (HCC) (See section below on essentiality).
Level of Biological Organization : Cellular
The induction of mutation occurs within the nucleus of cells and involves permanent alterations in the primary DNA sequence that is passed to subsequent cell generations and, thus, is heritable.
Evidence Supporting Essentiality
Strong
A specific critical mutation in the p53 gene has been identified in human hepatocellular carcinoma (HCC). Demonstrating that AFB1 can induce this specific p53 gene mutation would be the highest level of evidence that AFB1-induced HCC involves mutation as a KE. Absent such information, the next best level of evidence is the induction of the specific type of mutation (G:C to T:A transversion) in a variety of gene mutation assays measuring a range of target genes.
The codon 249 mutation is present in a significant proportion of human HCCs. In fact codon 249 mutation is detected in up to 50% of liver cancers in Qidong, China (Hsu et al., 1991) and in Mozambique, both areas with high likelihood of AFB1 exposure. The codon 249 G:C to T:A mutation in the third base is seen in up to 75% of HCC in high-incidence areas of China and East Africa (Gouas et al., 2009). In contrast, this specific mutation is very rare in HCC from areas with no or low exposure to AFB1 (Hsu et al. 1991 and Bressac et al. Nature, 350:429-431, 1991). This mutation is also very rare in other types of tumors (Gouas et al., 2009). According to Gouas et al. (2009), populations with AFB1 exposure are likely to be exposed to hepatitis B virus (HBV) as well and the effects of each are difficult to separate.This mutation is very rare in HCC from non/low -aflatoxin areas (Hsu et al. 1991 and Bressac et al., 1991) and also very rare in other types of tumors.
Some indirect evidence of the essentiality of mutation in tumor development is provided by the clear species difference between adult mice and adult rats both in the induction of surrogate gene mutations and in the induction of tumors. Adult mice exposed to AFB1 do not get tumors and there is no increase in mutant frequency (MF) for Big Blue mice exposed as adults. That is, Lac I mutants from the AFB1- exposed adult mice showed a spontaneous mutational spectrum. Rats, however, showed a large increase in MF and, more specifically a large increase in G:C to T:A transversions (Dycaico et al., 1996). In addition, for mice there is an difference between neonata and adult mice. Neonatal mice treated with AFB1 (6 mg/kg—a dose that does result in tumors) showed an increase in cII mutation with G:C to T:A transversion as the major mutation. Adult mice treated at 6 and 60 mg/kg (doses that do not produce tumors) did not have a significant increase in cII mutation (but did give a different mutational spectrum than controls) (Chen et al. 2010).

How it is measured or detected:
Historically the detection of critical cancer gene specific mutations has not been technically feasible. A newly developed method, allele specific competitive blocker-polymerase chain reaction (ACB-PCR) has proven useful in providing such information, and data on specific chemical-induced mutations are available for a very small number of chemicals (Parsons et al., 2010). Unfortunately, there are no data for AFB1.
There are, however, a number of gene mutation assays that have been widely used for determining the general ability of chemicals, including AFB1 to induce mutations.These assays use selection methods that allow only mutant cells to survive and grow. The AS52 in vitro gene mutation assay using the gpt gene, and 6-thioguanine selection has been used to demonstrate that AFB1 exposure increases the MF at the gpt gene. In vivo transgenic assays use molecular methods to recover the transgene from isolated DNA and to evaluate the MF in the transgene. Molecular methods can detect the presence (above a certain sensitivity level) of mutant cells. DNA from tumors can be sequenced to determine the presence of mutations in specific genes. DNA sequencing has been used on human tumors to detect the presence of the Codon 249 p53 mutation.

Taxonomic applicability:
There are data across phyla demonstrating the induction of mutations, specifically the induction to G:C to T:A transversions following AFB1 exposure.
Taxonomic Applicability
The induction of G:C to T:A transversions following AFB1 exposure is seen in a wide variety of species from bacteria to mammals. Assays that measure mutation in surrogate genes (that is, genes unrelated to the critical cancer genes) can be used to evaluate the full spectrum of mutational events that can be induced by a chemical. One such system is the AS52 assay, an in vitro mammalian transgenic mutation assay that measures mutation in the gpt gene. After exposure to AFB1 in culture the predominant mutation is G:C to T:A transversion, although a number of other types of mutations were also seen (Wattanawaraporn et al., 2012). There is a species difference between adult mice and rats. No increase in MF is seen in the in vivo Big Blue™ mutation assay for mice exposed to AFB1. That is, Lac I mutations from the mice showed a spontaneous mutational spectrum. By contrast rats showed a large increase in MF with a large increase in G:C to T:A transversions (Dycaico et al., 1996). However, neonatal mice treated with AFB1 (6 mg/kg—a dose that induces tumors in neonates) do show an increase in cII mutation with G:C to T:A transversion as the major mutation. Adult mice treated at 6 and 60 mg/kg (doses that do not induce tumors) did not show a significant increase in cII mutations but did produce a different mutational spectrum than controls (Chen et al., 2010.)

References:
Bressac, B., Kew, M., Wands, J., & Ozturk, M. (1991). Selective G to T mutations of p53 gene in hepatocellular carcinoma from southern africa. Nature, 350(6317), 429-31. doi:10.1038/350429a
Chen, T., Heflich, R. H., Moore, M. M., & Mei, N. (2010). Differential mutagenicity of aflatoxin B1 in the liver of neonatal and adult mice. Environ Mol Mutagen, 51(2), 156-63. doi:10.1002/em.2051
Denissenko MF, Koudriakova TB, Smith L, O'Connor TR, Riggs AD, and Pfeifer GP). The p53 codon 249 mutational hotspot in hepatocellular carcinoma is not related to selective formation or persistence of aflatoxin B1 adducts. (Oncogene. 1998, Dec 10;17(23):3007-14.
Dycaico, M. J., Stuart, G. R., Tobal, G. M., de Boer, J. G., Glickman, B. W., & Provost, G. S. (1996). Species-specific differences in hepatic mutant frequency and mutational spectrum among lambda/laci transgenic rats and mice following exposure to aflatoxin B1. Carcinogenesis, 17(11), 2347-56
Foster, P. L., Eisenstadt, E., & Miller, J. H. (1983). Base substitution mutations induced by metabolically activated aflatoxin B1. Proceedings of the National Academy of Sciences of the United States of America, 80(9), 2695-8.
Gouas, D., Shi, H., & Hainaut, P. (2009). The aflatoxin-induced TP53 mutation at codon 249 (R249S): Biomarker of exposure, early detection and target for therapy. Cancer Lett, 286(1), 29-37. doi:10.1016/j.canlet.2009.02.057
Hsu, I. C., Metcalf, R. A., Sun, T., Welsh, J. A., Wang, N. J., & Harris, C. C. (1991). Mutational hotspot in the p53 gene in human hepatocellular carcinomas. Nature, 350(6317), 427-8. doi:10.1038/350427a
Lin YC, Li L, Makarova AV, Burgers PM, Stone MP, Lloyd RS. (2014a). Error-prone replication bypass of the primary aflatoxin B1 DNA adduct, AFB1-N7-Gua. J Biol Chem. 289:18497-18506.
Lin YC, Li L, Makarova AV, Burgers PM, Stone MP, Lloyd RS. (2014b). Molecular basis of aflatoxin-induced mutagenesis-role of the aflatoxin B1-formamidopyrimidine adduct. Carcinogenesis 35(7):1461-1468
Parsons BL, Myers MB, Meng F, Wang Y, McKinzie PB. 2010. Oncomutations as biomarkers of cancer risk. Environ Mol Mutagen. 51(8-9):836-850.
Puisieux, A., Lim, S., Groopman, J., & Ozturk, M. (1991). Selective targeting of p53 gene mutational hotspots in human cancers by etiologically defined carcinogens. Cancer Res, 51(22), 6185-9.
Wattanawaraporn, R., Kim, M. Y., Adams, J., Trudel, L. J., Woo, L. L., Croy, R. G., . . . Wogan, G. N. (2012). AFB(1) -induced mutagenesis of the gpt gene in AS52 cells. Environ Mol Mutagen, 53(7), 567-73. doi:10.1002/em.2171